2-[3-Carboxy-3-(dimethylammonio)propyl]-L-histidine (cpd16524) in ModelSEED biochemistry

formula C13H19N5O4R2, charge 0, mass 297.0; SMILES *NC(=O)[C@H](Cc1c[nH]c(CC[C@@H](C(=O)[O-])[NH+](C)C)n1)NC(*)=O

Synonyms: EF-2 2-[3-carboxy-3-(dimethylammonio)propyl]-L-histidine; Elongation factor 2 2-[3-carboxy-3-(dimethylammonio)propyl]-L-histidine; Peptide 2-[3-carboxy-3-(dimethylammonio)propyl]-L-histidine

KEGG C16720

Formed in:
- S-Adenosyl-L-methionine + 2-[3-Carboxy-3-(methylammonio)propyl]-L-histidine <=> S-Adenosyl-homocysteine + H+ + 2-[3-Carboxy-3-(dimethylammonio)propyl]-L-histidine (rxn12113, EC 2.1.1.98)
Consumed in:
- S-Adenosyl-L-methionine + 2-[3-Carboxy-3-(dimethylammonio)propyl]-L-histidine <=> S-Adenosyl-homocysteine + H+ + Diphthine (rxn12114, EC 2.1.1.98)